ZNF644: pathway-derived functional interactions
Reactome functional interaction network. Organism: Homo sapiens.

- ZNF644 is acted on by [expression control] E2F6.